Relations of Homo sapiens PABPC4-AS1 in Comparative Toxicogenomics Database, through Pathway Commons

PABPC4-AS1 is affected by sodium arsenite [PMID 34032870].